allyl-alcohol dehydrogenase
EC 1.1.1.54
Class: Oxidoreductases > Acting on the CH-OH group of donors > With NAD+ or NADP+ as acceptor
Systematic name: allyl-alcohol:NADP+ oxidoreductase

Reaction
allyl alcohol + NADP+ = acrolein + NADPH + H+

Reactions in KEGG
Allyl alcohol + NADP+ <=> Acrolein + NADPH + H+ (R03572)

Substrates
allyl alcohol; NADP+

Products
acrolein; NADPH; H+

Comment
Also acts on saturated primary alcohols.

History
EC 1.1.1.54 created 1965

References
Otsuka K. Triphosphopyridine nucleotide-allyl and -ethyl alcohol dehydrogenases from Escherichia coli. J Gen Appl Microbiol 4:211-215 (1958)
